Neurotrophin Trafficking via Trk Receptors
Mechanisms of Neurotrophin Trafficking via Trk Receptors. Emily Scott-Solomon, et al. Mol Cell Neurosci. 2018 Sep;91:25-33. PMC6128733, F2

(a) Constitutive delivery of Trk receptors to axons via the secretory pathway. Exit of Trk receptors from the trans-Golgi-network may be mediated by interactions with sortilin, and its binding partner, ARHGAP33. (b) Anterograde transport of Trk receptors in secretory vesicles that are positive for Rab3 or Rab27B, mediated by kinesin motors, KIF1A or Kinesin-1. Trk receptors are coupled to kinesin motors with the help of adaptors such as Slp1, CRMP-2, JIP1 or JIP3. (c) In addition to the canonical secretory pathway, Trk receptors undergo axonal targeting via transcytosis, where soma surface-resident receptors are internalized and transported to axons in Rab11-positive recycling endosomes. Retrograde NGF signaling is necessary for anterograde transcytosis of TrkA receptors. Active axon-derived TrkA receptors are inserted on soma surfaces where they elicit phosphorylation and subsequent endocytosis of naive soma surface receptors. Endocytosed receptors are dephosphorylated by PTP1B, an Endoplasmic Reticulum-resident protein tyrosine phosphatase, to ensure axon targeting of inactive receptors to engage with ligand at terminals.

Text mining of the figure suggests these Homo sapiens genes: NGF, RAB27B, ARHGAP33, KIF1A
